Diuron
Gallus gallus, Comparative Toxicogenomics Database, MeSH D004237

Interactions in context:
- Diuron inhibits the reaction [[6-fluorotestosterone co-treated with Norgestrel] binds to and results in increased activity of AR protein] (PMID 33049310)
- Diuron binds to and results in increased activity of ESR1 protein (PMID 33049310)
